A lipid-related gene of Homo sapiens (LIPID MAPS Proteome Database).

Summary: This gene encodes a protein which acts as a receptor for adiponectin, a hormone secreted by adipocytes which regulates fatty acid catabolism and glucose levels. Binding of adiponectin to the encoded protein results in activation of an AMP-activated kinase signaling pathway which affects levels of fatty acid oxidation and insulin sensitivity. A pseudogene of this gene is located on chromosome 14. Multiple alternatively spliced transcript variants have been found for this gene. [provided by RefSeq, Mar 2014]
Function: Receptor for globular and full-length adiponectin (APM1), an essential hormone secreted by adipocytes that acts as an antidiabetic. Probably involved in metabolic pathways that regulate lipid metabolism such as fatty acid oxidation. Mediates increased AMPK, PPARA ligand activity, fatty acid oxidation and glucose uptake by adiponectin. Has some high-affinity receptor for globular adiponectin but low-affinity receptor for full-length adiponectin.
Similarity: Belongs to the ADIPOR family.
Subcellular Location: Membrane ; Multi-pass membrane protein . Note=Localized to the cell membrane and intracellular organelles.
Subunit: May form homomultimer and heteromultimers.
Tissue Specificity: Widely expressed. Highly expressed in skeletal muscle. Expressed at intermediate level in brain, heart, spleen, kidney, liver, placenta, lung and peripheral blood leukocytes. Weakly expressed in colon, thymus and small intestine.
KEGG pathways: AMPK signaling pathway; Adipocytokine signaling pathway; Non-alcoholic fatty liver disease (NAFLD)
GO function: hormone binding (IDA); protein kinase binding (IPI); receptor activity (IBA)
GO process: adiponectin-activated signaling pathway (IBA); fatty acid oxidation (IDA); hormone-mediated signaling pathway (IDA); leptin-mediated signaling pathway (IEA); negative regulation of cell growth (IEA); positive regulation of JAK-STAT cascade (IEA); positive regulation of insulin receptor signaling pathway (IEA)
GO component: integral component of membrane (NAS); membrane (IDA); plasma membrane (IDA)
Domains: AdipoR/Haemolysin-III-related

This is ADIPOR1, adiponectin receptor 1 (Homo sapiens).